Organism: Methylorubrum extorquens (strain CM4 / NCIMB 13688) (Methylobacterium extorquens)

Sub-pathway: AMP from IMP
Step 1 of 2: Adenylosuccinate synthetase, gene purA (Mchl_0962), UniProt B7L289, EC 6.3.4.4
  IMP + L-aspartate + GTP = N(6)-(1,2-dicarboxyethyl)-AMP + GDP + phosphate + 2 H(+) [RHEA:15753]
  Cofactors: Mg(2+)
  Location: Cytoplasm
  Evidence for the pathway: by sequence model

Pathway: AMP biosynthesis via de novo pathway (purine metabolism) in Methylorubrum extorquens (strain CM4 / NCIMB 13688) (Methylobacterium extorquens).
